IMP biosynthesis via de novo pathway in Alkaliphilus metalliredigens (strain QYMF)

Class: Purine metabolism

Sub-pathway: 5-amino-1-(5-phospho-D-ribosyl)imidazole from N(2)-formyl-N(1)-(5-phospho-D-ribosyl)glycinamide
Step 1 of 2: Phosphoribosylformylglycinamidine synthase subunit PurL, gene purL (Amet_0921), UniProt A6TLS3, EC 6.3.5.3
  N(2)-formyl-N(1)-(5-phospho-beta-D-ribosyl)glycinamide + L-glutamine + ATP + H2O = 2-formamido-N(1)-(5-O-phospho-beta-D-ribosyl)acetamidine + L-glutamate + ADP + phosphate + H(+) [RHEA:17129]
  Location: Cytoplasm
  Function: Part of the phosphoribosylformylglycinamidine synthase complex involved in the purines biosynthetic pathway. Catalyzes the ATP-dependent conversion of formylglycinamide ribonucleotide (FGAR) and glutamine to yield formylglycinamidine ribonucleotide (FGAM) and glutamate. The FGAM synthase complex is composed of three subunits. PurQ produces an ammonia molecule by converting glutamine to glutamate. PurL transfers the ammonia molecule to FGAR to form FGAM in an ATP-dependent manner. PurS interacts with PurQ and PurL and is thought to assist in the transfer of the ammonia molecule from PurQ to PurL.
  Evidence for the pathway: by sequence model
Step 1 of 2: Phosphoribosylformylglycinamidine synthase subunit PurQ, gene purQ (Amet_0920), UniProt A6TLS2, EC 6.3.5.3, 3.5.1.2
  N(2)-formyl-N(1)-(5-phospho-beta-D-ribosyl)glycinamide + L-glutamine + ATP + H2O = 2-formamido-N(1)-(5-O-phospho-beta-D-ribosyl)acetamidine + L-glutamate + ADP + phosphate + H(+) [RHEA:17129]
  L-glutamine + H2O = L-glutamate + NH4(+) [RHEA:15889]
  Location: Cytoplasm
  Function: Part of the phosphoribosylformylglycinamidine synthase complex involved in the purines biosynthetic pathway. Catalyzes the ATP-dependent conversion of formylglycinamide ribonucleotide (FGAR) and glutamine to yield formylglycinamidine ribonucleotide (FGAM) and glutamate. The FGAM synthase complex is composed of three subunits. PurQ produces an ammonia molecule by converting glutamine to glutamate. PurL transfers the ammonia molecule to FGAR to form FGAM in an ATP-dependent manner. PurS interacts with PurQ and PurL and is thought to assist in the transfer of the ammonia molecule from PurQ to PurL.
  Evidence for the pathway: by sequence model
Step 2 of 2: Phosphoribosylformylglycinamidine cyclo-ligase, gene purM (Amet_0923), UniProt A6TLS5, EC 6.3.3.1
  2-formamido-N(1)-(5-O-phospho-beta-D-ribosyl)acetamidine + ATP = 5-amino-1-(5-phospho-beta-D-ribosyl)imidazole + ADP + phosphate + H(+) [RHEA:23032]
  Location: Cytoplasm
  Evidence for the pathway: by sequence model

Sub-pathway: 5-formamido-1-(5-phospho-D-ribosyl)imidazole-4-carboxamide from 5-amino-1-(5-phospho-D-ribosyl)imidazole-4-carboxamide (10-formyl THF route)
Step 1 of 1: Bifunctional purine biosynthesis protein PurH, gene purH (Amet_0925), UniProt A6TLS7, EC 2.1.2.3, 3.5.4.10
  (6R)-10-formyltetrahydrofolate + 5-amino-1-(5-phospho-beta-D-ribosyl)imidazole-4-carboxamide = 5-formamido-1-(5-phospho-D-ribosyl)imidazole-4-carboxamide + (6S)-5,6,7,8-tetrahydrofolate [RHEA:22192]
  IMP + H2O = 5-formamido-1-(5-phospho-D-ribosyl)imidazole-4-carboxamide [RHEA:18445]
  Evidence for the pathway: by sequence model

Sub-pathway: IMP from 5-formamido-1-(5-phospho-D-ribosyl)imidazole-4-carboxamide
Step 1 of 1: Bifunctional purine biosynthesis protein PurH, gene purH (Amet_0925), UniProt A6TLS7, EC 2.1.2.3, 3.5.4.10
  (6R)-10-formyltetrahydrofolate + 5-amino-1-(5-phospho-beta-D-ribosyl)imidazole-4-carboxamide = 5-formamido-1-(5-phospho-D-ribosyl)imidazole-4-carboxamide + (6S)-5,6,7,8-tetrahydrofolate [RHEA:22192]
  IMP + H2O = 5-formamido-1-(5-phospho-D-ribosyl)imidazole-4-carboxamide [RHEA:18445]
  Evidence for the pathway: by sequence model
